Reaction: L-asparagine (MNXM1107821) + ATP (MNXM3) + tRNA (MNXM91319) = diphosphate (MNXM11) + AMP (MNXM728294) + Asn-tRNA(Asn) (MNXM741178)
Not balanced or not checked.
Compounds:
- L-asparagine (MNXM1107821; chebi:58048), C4H8N2O3, charge 0, SMILES NC(=O)C[C@H]([NH3+])C(=O)[O-]
- ATP (MNXM3; chebi:30616), C10H12N5O13P3, charge -4, SMILES NC1=NC=NC2=C1N=CN2[C@@H]1O[C@H](COP(=O)([O-])OP(=O)([O-])OP(=O)([O-])[O-])[C@@H](O)[C@H]1O
- tRNA (MNXM91319; keggC:C00066), C15H25O16P2*3, charge 0, SMILES [*][C@@H]1O[C@H](COP(=O)(O)O[C@H]2[C@@H](O)[C@H]([*])O[C@@H]2COP(=O)(O)O[C@H]2[C@@H](O)[C@H]([*])O[C@@H]2CO)[C@@H](O)[C@H]1O
- diphosphate (MNXM11; chebi:33019), HO7P2, charge -3, SMILES [H]OP(=O)([O-])OP(=O)([O-])[O-]
- AMP (MNXM728294; chebi:456215), C10H12N5O7P, charge -2, SMILES NC1=NC=NC2=C1N=CN2[C@@H]1O[C@H](COP(=O)([O-])[O-])[C@@H](O)[C@H]1O
- Asn-tRNA(Asn) (MNXM741178; seedM:cpd12313)

The same reaction in each source database:
- ModelSEED: ATP + L-Asparagine + tRNA = PPi + AMP + 2 H+ + Asn-tRNA(Asn)

Names: Asparaginyl-tRNA synthetase, cytoplasmic; Asparaginyl-tRNA synthetase,; DED81

Source identifiers: ModelSEED rxn12891
MetaNetX MNXR137186
